Subunit: CDH1
Organism: Homo sapiens

Complexes listed under this subunit:
CDH1 x2, KLRG1 x2 [PDB; PDB:3ff7]
CDH1 x2 [PDB; PDB:7stz, PDB:4zte, PDB:4zt1]
CTNND1 x3, CDH1 x3 [PDB; PDB:3l6y, PDB:3l6x]
ITGAE-ITGB7-CDH1 complex: CDH1, ITGB7, ITGAE [CORUM, Compleat; PMID 10837471]